A compound

Properties
Formula: C11H13NO4
Exact mass: 223.0845
Mol weight: 223.22

Classification
Pesticides > Pesticides > Insecticides > Carbamate insecticides

The compound described above: Bendiocarb
KEGG compound C14433
Also called: 2,2-Dimethyl-1,3-benzodioxol-4-ol methylcarbamate

Cross-references
CAS: 22781-23-3
PubChem: 17395433
ChEBI: 34556
J-GLOBAL: J3.469J
